Reaction: L-galactono-1,4-lactone (MNXM1105119) + 2 Cytochrome c (MNXM1108008) = L-ascorbate (MNXM727871) + 2 Reduced cytochrome c (MNXM731982)
Not balanced or not checked.
Compounds:
- L-galactono-1,4-lactone (MNXM1105119; chebi:17464), C6H10O6, charge 0, SMILES O=C1O[C@H]([C@@H](O)CO)[C@@H](O)[C@@H]1O
- Cytochrome c (MNXM1108008; sabiorkM:2072), C42H52FeN8O6S2, charge 0, SMILES CN=C(O)C(N)CSC(C)C1=C(C)/C2=C/C3=C(C(C)SCC(N)C(=O)[N-]C)C(C)=C(/C=C4NC(=C\C5=N/C(=C\C1=N2)C(C)=C5CCC(=O)O)/C(CCC(=O)[O-])=C\4C)N3.[Fe+2]
- L-ascorbate (MNXM727871; chebi:38290), C6H7O6, charge -1, SMILES O=C1O[C@H]([C@@H](O)CO)C([O-])=C1O
- Reduced cytochrome c (MNXM731982; sabiorkM:2881)

The same reaction in each source database:
- SABIO-RK: 2 Cytochrome c + L-Galactono-1,4-lactone = L-Ascorbate + 2 Reduced cytochrome c

Names: L-galactonolactone dehydrogenase
EC numbers: 1.3.2.3 (L-galactonolactone dehydrogenase)
Source identifiers: SABIO-RK 12189
MetaNetX MNXR141527
